Possible Homo sapiens genes, matched automatically to the figure's text: PINK1, MAVS, TRADD, MFN1, IFIT3, IFIT2, IFIT1, IRF3, IRF7, RSAD2

Caption: Systematic analysis of key factors in the mitochondria-associated innate immunity pathway, using acute starvation of human SH-SY5Y neuroblastoma cells to reveal the transcriptional regulation of stress responses and their dependence on PINK1. Transcript levels were documented in control non-target knock-down (NT-KD) versus PINK1-knock-down (PINK1-KD) cells for the following inflammatory factors. a Summary scheme on the detection of pathogen DNA/RNA in the cytosol and the mitochondria-associated triggering of innate immunity, as altered during starvation by PINK1. Viral RNA (ssRNA or dsRNA) is recognized in the cytosol by helicase RIG-I and MDA5. This triggers the dimerization of MAVS in the outer mitochondrial membrane (OMM) which recruits transactivators (such as TRADD, TRAF, IKK family) leading to nuclear translocation of phosphorylated IRF3, IRF7, and NF-κB and promoting the transcription of IFN stimulated genes and pro-inflammatory cytokines, respectively. Effector molecules such as IFIT1, IFIT2, IFIT3, and RSAD2 (viperin) inhibit virus DNA/RNA replication. IFIT3 also functions as a scaffold to facilitate interaction between MAVS and TBK1 and represents a positive feedback of DDX58 (RIG-I) signaling through MAVS. Low ΔΨm or decreased ROS inhibit MAVS-mediated signaling. Mitochondria cooperate with the endoplasmic reticulum (ER) to regulate lipid synthesis and antiviral signaling at the mitochondria-associated membranes (MAM), possibly by interactions of MAVS/MFN1 with TMEM173 (STING). MFN1 leads to the redistribution of MAVS along mitochondria and a fusion of the mitochondrial network that promotes the interaction between MAVS and STING. Low energy induces the localization of PINK1 to the OMM and recruitment of PARKIN from the cytosol, which is the signal for dysfunctional mitochondria to be digested in the autophagosome. Abbreviations: 5′ ppp 5′ triphosphate, ΔΨm mitochondrial membrane potential, IκB inhibitor of κ light polypeptide gene enhancer in B cells, IKK IκB Kinase, LC3II phosphatidylethanolamine conjugate of the autophagy-related protein LC3 (MAP1LC3), MDA5 melanoma differentiation-associated gene 5, NF-κB nuclear factor κB, p62 sequestosome-1, adaptor between polyubiquitinated substrates and autophagic machinery, PARKIN ubiquitin ligase, its loss-of-function leads to the PARK2 variant of Parkinson’s disease, RIG-1 (DDX58) retinoic acid-inducible gene-1 (DExD/H-Box RNA Helicase 58), ROS reactive oxygen species, ssRNA/dsRNA single-stranded/double-stranded RNA, TMEM173 (STING) transmembrane Protein 173, TRADD tumor necrosis factor receptor type 1 associated death domain protein, TRAF TNF-receptor-associated factor. b PINK1 (PTEN induced kinase 1) as a known determinant of selective mitophagy and autosomal recessive Parkinson’s disease; HPRT1 (Hypoxanthine Phosphoribosyltransferase 1) as a loading control. c RSAD2 (= viperin, radical S-adenosyl methionine domain containing 2) as an interferon-inducible lipid-droplet associated virus inhibitory factor. d HEBP1 (heme binding protein 1) that contains a natural ligand for formyl peptide receptor-like receptor 2. e TBK1 (TANK-binding kinase 1) that phosphorylates interferon regulatory factors in response to toll-like receptor activation. f IRF3 (interferon regulatory factor 3) as a regulator of type I Interferon gene transcription. g MFN1 (mitofusin 1) as PARKIN-dependent factor in mitochondrial dynamics and mitochondria-associated anti-microbial signaling. h IFIT3 (interferon-induced protein with tetratricopeptide repeats 3) as a detector of pathogen DNA/RNA. i IFIT1 (interferon-induced protein with tetratricopeptide repeats 3) as a detector of pathogen DNA/RNA. j MAVS (mitochondria-associated viral sensor) as inducer of interferon-dependent long-term expression of defense factors. k–m The levels of known autophagy factors during this starvation time course exhibited progressive consumption of p62 in spite of its transcriptional induction, in parallel to a PINK1-modulated transcriptional induction of LRRK2. Four independent experiments compared their expression during a nutrient and trophic deprivation time course triggered by a culture switch from RPMI growth medium to HBSS starvation medium. The bar graphs show mean and standard error of the mean, illustrating the significance with asterisks (*p < 0.05, **p < 0.01, ***p < 0.001, ****p < 0.0001)
Paper: Progression of pathology in PINK1-deficient mouse brain from splicing via ubiquitination, ER stress, and mitophagy changes to neuroinflammation. Sylvia Torres-Odio, et al. J Neuroinflammation. 2017;14:154. PMC5541666, Fig. 3
Pathway figure: Systematic analysis of key factors in the mitochondria-associated innate immunity pathway, using acute starvation of human SH-SY5Y neuroblastoma cells to reveal the transcriptional regulation of stress responses and their dependence on PINK1
